# N1a-N1b:*-O1b:C8y-C8y
KEGG reaction class RC01760 (atom-type changes at the reaction centre, the different atoms and the matched atoms)

Substrate-product pairs
  (2-Aminobenzoyl)acetate / 2-Hydroxylaminobenzoylacetate
  4-Hydroxylamino-2,6-dinitrotoluene / 4-Amino-2,6-dinitrotoluene
  2,4-Dihydroxylamino-6-nitrotoluene / 4-Amino-2-hydroxylamino-6-nitrotoluene
  2-Hydroxylamino-4,6-dinitrotoluene / 2-Amino-4,6-dinitrotoluene
  N-Hydroxy-1-aminonaphthalene / 1-Naphthylamine
  2,4-Diamino-6-hydroxylaminotoluene / 2,4,6-Triaminotoluene
  Anthranilate / o-Hydroxylaminobenzoate
  2,4-Diamino-6-nitrotoluene / 4-Amino-2-hydroxylamino-6-nitrotoluene

Reactions
  (2-Aminobenzoyl)acetate <=> 2-Hydroxylaminobenzoylacetate (R13729)
  4-Hydroxylamino-2,6-dinitrotoluene + NADH + H+ <=> 4-Amino-2,6-dinitrotoluene + NAD+ + H2O (R08018)
  2,4-Dihydroxylamino-6-nitrotoluene + NADPH + H+ <=> 4-Amino-2-hydroxylamino-6-nitrotoluene + NADP+ + H2O (R08016)
  4-Hydroxylamino-2,6-dinitrotoluene + NADPH + H+ <=> 4-Amino-2,6-dinitrotoluene + NADP+ + H2O (R08019)
  2-Hydroxylamino-4,6-dinitrotoluene + NADH + H+ <=> 2-Amino-4,6-dinitrotoluene + NAD+ + H2O (R08043)
  N-Hydroxy-1-aminonaphthalene <=> 1-Naphthylamine (R07030)
  2,4-Diamino-6-hydroxylaminotoluene <=> 2,4,6-Triaminotoluene (R08035)
  o-Hydroxylaminobenzoate + 2 H+ <=> Anthranilate + H2O (R07734)
  4-Amino-2-hydroxylamino-6-nitrotoluene <=> 2,4-Diamino-6-nitrotoluene (R08049)

Pathways
  Phenazine biosynthesis (rn00405)
  Aminobenzoate degradation (rn00627)
  Nitrotoluene degradation (rn00633)
  Metabolism of xenobiotics by cytochrome P450 (rn00980)
  Biosynthesis of secondary metabolites (rn01110)
  Microbial metabolism in diverse environments (rn01120)

Orthologs
  dissimilatory sulfite reductase alpha subunit [EC:1.8.1.22] (K11180)
  dissimilatory sulfite reductase beta subunit [EC:1.8.1.22] (K11181)
  2-aminobenzoylacetate monooxygenase (K18004)
  dissimilatory sulfite reductase flavoprotein subunit (K27196)
